UMP biosynthesis via salvage pathway in Legionella pneumophila (strain Corby)

Class: Pyrimidine metabolism

Sub-pathway: UMP from uracil
Step 1 of 1: Uracil phosphoribosyltransferase, gene upp (LPC_1712), UniProt A5IE48, EC 2.4.2.9
  UMP + diphosphate = 5-phospho-alpha-D-ribose 1-diphosphate + uracil [RHEA:13017]
  Cofactors: Mg(2+)
  Regulation: Allosterically activated by GTP.
  Function: Catalyzes the conversion of uracil and 5-phospho-alpha-D-ribose 1-diphosphate (PRPP) to UMP and diphosphate.
  Evidence for the pathway: by sequence model
